Lipopolysaccharides (part 8 of 14)
Rattus norvegicus, Comparative Toxicogenomics Database, MeSH D008070

- baicalin inhibits the reaction [Lipopolysaccharides results in increased expression of NOS2 protein] (PMID 24312512)
- bisdemethoxycurcumin inhibits the reaction [Lipopolysaccharides results in increased expression of NOS2 mRNA] (PMID 18838107)
- broussochalcone A inhibits the reaction [Lipopolysaccharides results in increased expression of NOS2 protein] (PMID 11286985)
- Carrageenan promotes the reaction [Lipopolysaccharides results in increased expression of NOS2 mRNA] (PMID 22330755)
- cloricromen inhibits the reaction [Lipopolysaccharides results in increased expression of NOS2 mRNA] (PMID 15322736)
- cordycepin inhibits the reaction [Lipopolysaccharides results in increased expression of NOS2 protein] (PMID 29702279)
- Curcumin inhibits the reaction [Lipopolysaccharides results in increased expression of NOS2 mRNA] (PMID 16934299, 18368483, 18838107)
- Curcumin inhibits the reaction [Lipopolysaccharides results in increased expression of NOS2 protein] (PMID 16934299)
- Cysteine analog inhibits the reaction [Lipopolysaccharides results in increased expression of NOS2 mRNA] (PMID 21308383)
- demethoxycurcumin inhibits the reaction [Lipopolysaccharides results in increased expression of NOS2 mRNA] (PMID 18838107)
- deoxynivalenol inhibits the reaction [Lipopolysaccharides results in increased expression of NOS2 protein] (PMID 21748807)
- Dexamethasone inhibits the reaction [Lipopolysaccharides results in increased expression of NOS2 mRNA] (PMID 11004044, 26360969)
- diethyl maleate inhibits the reaction [Lipopolysaccharides results in increased expression of NOS2 mRNA] (PMID 9918918)
- diethyl maleate inhibits the reaction [Lipopolysaccharides results in increased expression of NOS2 protein] (PMID 9918918)
- [dorsomorphin co-treated with Lipopolysaccharides] results in increased expression of NOS2 protein (PMID 19853624)
- Edaravone inhibits the reaction [Lipopolysaccharides results in increased expression of NOS2 mRNA] (PMID 15629513)
- Edaravone inhibits the reaction [Lipopolysaccharides results in increased expression of NOS2 protein] (PMID 15629513)
- Ethanol inhibits the reaction [Lipopolysaccharides results in increased expression of NOS2 mRNA] (PMID 10231168)
- Ethanol inhibits the reaction [Lipopolysaccharides results in increased expression of NOS2 protein] (PMID 10231168)
- ethyl 6-(N-(2-chloro-4-fluorophenyl)sulfamoyl)cyclohex-1-ene-1-carboxylate inhibits the reaction [Lipopolysaccharides results in increased expression of NOS2 protein] (PMID 29775649)
- eugenosedin-A inhibits the reaction [Lipopolysaccharides results in increased expression of NOS2 protein] (PMID 17637181)
- ferric nitrilotriacetate promotes the reaction [Lipopolysaccharides results in increased expression of NOS2 mRNA] (PMID 11746204)
- Flurbiprofen inhibits the reaction [Lipopolysaccharides results in increased expression of NOS2 mRNA] (PMID 8528547)
- [Galactosamine co-treated with Lipopolysaccharides] results in increased expression of NOS2 mRNA (PMID 21401295)
- [[Galactosamine co-treated with Lipopolysaccharides] results in increased expression of NOS2 mRNA] which results in increased chemical synthesis of Nitrites (PMID 21401295)
- geldanamycin inhibits the reaction [Lipopolysaccharides results in increased expression of NOS2 protein] (PMID 15583003)
- Glucosamine inhibits the reaction [Lipopolysaccharides results in increased expression of NOS2 mRNA] (PMID 20737476)
- [Lipopolysaccharides co-treated with Galactosamine] results in increased expression of NOS2 mRNA (PMID 19796704)
- [Lipopolysaccharides co-treated with Tetradecanoylphorbol Acetate] results in increased expression of NOS2 protein (PMID 14700523, 16647178)
- Lipopolysaccharides inhibits the reaction [1-naphthylethyl-6,7-dihydroxy-1,2,3,4-tetrahydroisoquinoline results in increased expression of NOS2 protein] (PMID 12527339)
- Lipopolysaccharides promotes the reaction [NOS2 protein results in increased chemical synthesis of Nitric Oxide] (PMID 17448908)
- Lipopolysaccharides results in increased expression of and results in increased activity of NOS2 protein (PMID 9530173)
- [Lipopolysaccharides results in increased expression of and results in increased activity of NOS2 protein] which results in increased chemical synthesis of Nitric Oxide (PMID 9530173)
- Lipopolysaccharides results in increased expression of and results in increased secretion of NOS2 protein (PMID 12133974)
- [Lipopolysaccharides results in increased expression of NOS2 protein] which results in increased chemical synthesis of Nitric Oxide (PMID 12133974, 17651055, 18550010)
- Magnesium deficiency promotes the reaction [Lipopolysaccharides results in increased expression of NOS2 mRNA] (PMID 15466955)
- manganese chloride promotes the reaction [Lipopolysaccharides results in increased expression of NOS2 protein] (PMID 15010209)
- [Manganese results in increased abundance of Reactive Oxygen Species] promotes the reaction [Lipopolysaccharides results in increased expression of NOS2 protein] (PMID 15010209)
- Methylmercury Compounds inhibits the reaction [Lipopolysaccharides results in increased expression of NOS2 protein] (PMID 19039081)
- Methylprednisolone inhibits the reaction [Lipopolysaccharides results in increased expression of NOS2 mRNA] (PMID 22422321)
- Mifepristone inhibits the reaction [Lipopolysaccharides results in increased expression of NOS2 mRNA] (PMID 10231168)
- mifobate inhibits the reaction [baicalin inhibits the reaction [Lipopolysaccharides results in increased expression of NOS2 mRNA]] (PMID 24312512)
- Minocycline inhibits the reaction [Lipopolysaccharides results in increased expression of NOS2 mRNA] (PMID 15485488)
- Minocycline inhibits the reaction [Lipopolysaccharides results in increased expression of NOS2 protein] (PMID 15485488)
- monorden inhibits the reaction [Lipopolysaccharides results in increased expression of NOS2 protein] (PMID 15583003)
- MW167 inhibits the reaction [Lipopolysaccharides results in increased secretion of NOS2 protein] (PMID 37671635)
- N-(3-(aminomethyl)benzyl)acetamidine inhibits the reaction [Lipopolysaccharides results in increased expression of NOS2] (PMID 19951519, 20497644)
- N-(3-(aminomethyl)benzyl)acetamidine inhibits the reaction [Lipopolysaccharides results in increased expression of NOS2 protein] (PMID 20549418)
- nitroflurbiprofen inhibits the reaction [Lipopolysaccharides results in increased expression of NOS2 mRNA] (PMID 8528547)
- nitroflurbiprofen inhibits the reaction [Lipopolysaccharides results in increased expression of NOS2 protein] (PMID 16491094)
- NOS2 protein affects the reaction [Lipopolysaccharides results in increased expression of SOD2 mRNA] (PMID 14996425)
- NOS3 protein promotes the reaction [Lipopolysaccharides results in increased expression of NOS2 protein] (PMID 15583003)
- Organoselenium Compounds inhibits the reaction [Lipopolysaccharides results in increased expression of NOS2 mRNA] (PMID 18538761)
- pimagedine inhibits the reaction [Lipopolysaccharides results in increased expression of NOS2 protein] (PMID 17637181)
- Polyphenols inhibits the reaction [Lipopolysaccharides results in increased expression of NOS2 mRNA] (PMID 16698588)
- Polyphenols inhibits the reaction [Lipopolysaccharides results in increased expression of NOS2 protein] (PMID 16698588)
- pyrrolidine dithiocarbamic acid inhibits the reaction [Lipopolysaccharides results in increased expression of NOS2 mRNA] (PMID 17342418)
- Quercetin inhibits the reaction [17-(dimethylaminoethylamino)-17-demethoxygeldanamycin inhibits the reaction [Lipopolysaccharides results in increased expression of NOS2 protein]] (PMID 27224288)
- Quercetin inhibits the reaction [[Lipopolysaccharides co-treated with Tetradecanoylphorbol Acetate] results in increased expression of NOS2 protein] (PMID 14700523, 16647178)
- Quercetin inhibits the reaction [Lipopolysaccharides results in increased expression of NOS2 protein] (PMID 22685622, 9581680)
- Resveratrol analog inhibits the reaction [Lipopolysaccharides results in increased expression of NOS2 mRNA] (PMID 18513711)
- Resveratrol analog inhibits the reaction [Lipopolysaccharides results in increased expression of NOS2 protein] (PMID 18513711)
- Resveratrol inhibits the reaction [[Lipopolysaccharides co-treated with Galactosamine] results in increased expression of NOS2 mRNA] (PMID 19796704)
- Resveratrol inhibits the reaction [Lipopolysaccharides results in increased expression of NOS2 mRNA] (PMID 17651055, 18513711)
- Resveratrol inhibits the reaction [Lipopolysaccharides results in increased expression of NOS2 protein] (PMID 18513711, 9581680)
- Resveratrol inhibits the reaction [[Lipopolysaccharides results in increased expression of NOS2 protein] which results in increased chemical synthesis of Nitric Oxide] (PMID 17651055)
- Riboflavin inhibits the reaction [Lipopolysaccharides results in increased expression of NOS2 mRNA] (PMID 26360969)
- Rosiglitazone inhibits the reaction [Lipopolysaccharides results in increased expression of NOS2 protein] (PMID 17950491)
- RV09 compound inhibits the reaction [Lipopolysaccharides results in increased expression of NOS2 mRNA] (PMID 18550010)
- SD 1029 inhibits the reaction [MW167 inhibits the reaction [Lipopolysaccharides results in increased secretion of NOS2 protein]] (PMID 37671635)
- Sevoflurane inhibits the reaction [Lipopolysaccharides results in increased expression of NOS2 mRNA] (PMID 32147387)
- Sevoflurane inhibits the reaction [Lipopolysaccharides results in increased expression of NOS2 protein] (PMID 32147387)
- Simvastatin inhibits the reaction [Lipopolysaccharides results in increased expression of NOS2 protein] (PMID 18047562)
- STAT1 inhibits the reaction [Sevoflurane inhibits the reaction [Lipopolysaccharides results in increased expression of NOS2 mRNA]] (PMID 32147387)
- STAT1 inhibits the reaction [Sevoflurane inhibits the reaction [Lipopolysaccharides results in increased expression of NOS2 protein]] (PMID 32147387)
- tert-Butyl Alcohol inhibits the reaction [Lipopolysaccharides results in increased expression of NOS2 mRNA] (PMID 10231168)
- tert-Butyl Alcohol inhibits the reaction [Lipopolysaccharides results in increased expression of NOS2 protein] (PMID 10231168)
- tert-Butylhydroperoxide promotes the reaction [Lipopolysaccharides results in increased expression of NOS2 mRNA] (PMID 10231168)
- tin protoporphyrin IX inhibits the reaction [cordycepin inhibits the reaction [Lipopolysaccharides results in increased expression of NOS2 protein]] (PMID 29702279)
- TNF protein affects the reaction [Lipopolysaccharides results in increased expression of NOS2 protein] (PMID 15485488)
- TNF protein promotes the reaction [Lipopolysaccharides results in increased expression of NOS2 mRNA] (PMID 20300455)
- TNF protein promotes the reaction [Lipopolysaccharides results in increased expression of NOS2 protein] (PMID 20300455)
- Trazodone inhibits the reaction [Lipopolysaccharides results in increased expression of NOS2 protein] (PMID 17637181)
- Triglycerides promotes the reaction [Lipopolysaccharides results in increased expression of NOS2 mRNA] (PMID 18710323)
- wogonin inhibits the reaction [[Lipopolysaccharides co-treated with Tetradecanoylphorbol Acetate] results in increased expression of NOS2 protein] (PMID 14700523)
- wuzi yanzong analog inhibits the reaction [Lipopolysaccharides results in increased expression of NOS2 protein] (PMID 21893401)
- wuzi yanzong analog inhibits the reaction [[Lipopolysaccharides results in increased expression of NOS2 protein] which results in increased chemical synthesis of Nitric Oxide] (PMID 21893401)
- Yohimbine inhibits the reaction [Lipopolysaccharides results in increased expression of NOS2 protein] (PMID 17637181)
- andrographolide inhibits the reaction [Lipopolysaccharides results in decreased activity of NOS3 protein] (PMID 38229310)
- [kaempferol inhibits the reaction [Lipopolysaccharides co-treated with TNF protein]] which results in increased expression of NOS3 protein (PMID 36049518)
- [Lipopolysaccharides co-treated with TNF protein] results in increased expression of NOS3 protein (PMID 36049518)
- [MK 2206 inhibits the reaction [Lipopolysaccharides co-treated with TNF protein]] which results in increased expression of NOS3 protein (PMID 36049518)
- Dexamethasone inhibits the reaction [Lipopolysaccharides results in increased expression of NOTCH1 mRNA] (PMID 18449946)
- Sialic Acids inhibits the reaction [Lipopolysaccharides results in increased expression of NOX1 protein] (PMID 24973090)
- Honghua extract, Carthamus tinctorius inhibits the reaction [Lipopolysaccharides results in increased expression of NPPA protein] (PMID 31714667)
- NPPA protein inhibits the reaction [Lipopolysaccharides results in increased secretion of TNF protein] (PMID 12022755)
- tyrphostin AG 1024 inhibits the reaction [Honghua extract, Carthamus tinctorius inhibits the reaction [Lipopolysaccharides results in increased expression of NPPA protein]] (PMID 31714667)
- Honghua extract, Carthamus tinctorius inhibits the reaction [Lipopolysaccharides results in increased expression of NPPB protein] (PMID 31714667)
- MW167 inhibits the reaction [Lipopolysaccharides results in increased secretion of NPPB protein] (PMID 37671635)
- SB 203580 inhibits the reaction [Lipopolysaccharides results in increased expression of NPPB protein] (PMID 22224641)
- SD 1029 inhibits the reaction [MW167 inhibits the reaction [Lipopolysaccharides results in increased secretion of NPPB protein]] (PMID 37671635)
- tyrphostin AG 1024 inhibits the reaction [Honghua extract, Carthamus tinctorius inhibits the reaction [Lipopolysaccharides results in increased expression of NPPB protein]] (PMID 31714667)
- Probucol promotes the reaction [Lipopolysaccharides results in increased expression of NQO1 protein] (PMID 28881715)
- [Lipopolysaccharides co-treated with Isoniazid] results in decreased expression of NR1H4 mRNA (PMID 25331106)
- [Lipopolysaccharides co-treated with Isoniazid] results in decreased expression of NR1H4 protein (PMID 25331106)
- [Lipopolysaccharides co-treated with Ranitidine] results in increased expression of NR4A1 mRNA (PMID 16415329)
- [Lipopolysaccharides co-treated with Ranitidine] results in increased expression of NUPR1 mRNA (PMID 16415329)
- [kaempferol inhibits the reaction [Lipopolysaccharides co-treated with TNF protein]] which results in decreased expression of OCLN protein (PMID 36049518)
- Lactulose inhibits the reaction [[Thioacetamide co-treated with Galactosamine co-treated with Lipopolysaccharides] results in decreased expression of OCLN mRNA] (PMID 36414212)
- Lactulose inhibits the reaction [[Thioacetamide co-treated with Galactosamine co-treated with Lipopolysaccharides] results in decreased expression of OCLN protein] (PMID 36414212)
- [Lipopolysaccharides co-treated with TNF protein] results in decreased expression of OCLN protein (PMID 36049518)
- Lipopolysaccharides promotes the reaction [Oxygen deficiency results in decreased expression of OCLN protein] (PMID 23082119)
- prolinedithiocarbamate inhibits the reaction [Lipopolysaccharides promotes the reaction [Oxygen deficiency results in decreased expression of OCLN protein]] (PMID 23082119)
- qingdu inhibits the reaction [[Thioacetamide co-treated with Galactosamine co-treated with Lipopolysaccharides] results in decreased expression of OCLN mRNA] (PMID 36414212)
- qingdu inhibits the reaction [[Thioacetamide co-treated with Galactosamine co-treated with Lipopolysaccharides] results in decreased expression of OCLN protein] (PMID 36414212)
- [Thioacetamide co-treated with Galactosamine co-treated with Lipopolysaccharides] results in decreased expression of OCLN mRNA (PMID 36414212)
- [Thioacetamide co-treated with Galactosamine co-treated with Lipopolysaccharides] results in decreased expression of OCLN protein (PMID 36414212)
- OGT inhibits the reaction [Lipopolysaccharides results in increased expression of TNF protein] (PMID 19098112)
- [Lipopolysaccharides co-treated with Ranitidine] results in increased expression of P4HA1 mRNA (PMID 16415329)
- Sialic Acids inhibits the reaction [Lipopolysaccharides results in increased expression of PARP1 protein] (PMID 24973090)
- [Lipopolysaccharides co-treated with Ranitidine] results in increased expression of PFKL mRNA (PMID 16415329)
- 6-(bromomethylene)tetrahydro-3-(1-naphthaleneyl)-2H-pyran-2-one inhibits the reaction [[Lipopolysaccharides results in increased expression of and results in increased activity of PLA2G6 protein] which results in increased susceptibility to Calcium] (PMID 21178110)
- Lipopolysaccharides results in increased expression of and results in increased activity of PLA2G6 protein (PMID 21178110)
- [Lipopolysaccharides results in increased expression of and results in increased activity of PLA2G6 protein] which results in increased susceptibility to Calcium (PMID 21178110)
- Plant Extracts inhibits the reaction [Lipopolysaccharides results in increased expression of PLAT protein] (PMID 27098997)
- Plant Extracts inhibits the reaction [Lipopolysaccharides results in increased expression of PLAU protein] (PMID 27098997)
- U 0126 inhibits the reaction [Lipopolysaccharides results in increased expression of PLAU protein] (PMID 30980805)
- Honghua extract, Carthamus tinctorius inhibits the reaction [Lipopolysaccharides results in increased expression of and results in increased phosphorylation of PLCB3 protein] (PMID 31714667)
- Lipopolysaccharides results in increased expression of and results in increased phosphorylation of PLCB3 protein (PMID 31714667)
- astressin B inhibits the reaction [Lipopolysaccharides results in decreased secretion of POMC protein alternative form] (PMID 12746300)
- astressin B inhibits the reaction [Lipopolysaccharides results in increased expression of POMC protein alternative form] (PMID 12207160)
- R 121919 inhibits the reaction [Lipopolysaccharides results in decreased secretion of POMC protein alternative form] (PMID 12746300)
- dexamethasone 21-phosphate inhibits the reaction [Lipopolysaccharides results in increased expression of POU2AF1 mRNA] (PMID 36996615)
- pirinixic acid inhibits the reaction [Lipopolysaccharides results in decreased expression of PPARA mRNA] (PMID 16887056)
- pirinixic acid inhibits the reaction [Lipopolysaccharides results in decreased expression of PPARA protein] (PMID 16887056)
- Lipopolysaccharides promotes the reaction [RELA protein binds to PPARD protein] (PMID 15728586)
- 2-chloro-5-nitrobenzanilide inhibits the reaction [[Troglitazone results in increased activity of PPARG protein] inhibits the reaction [Lipopolysaccharides results in increased expression of TNF mRNA]] (PMID 21153920)
- 2-chloro-5-nitrobenzanilide inhibits the reaction [[Troglitazone results in increased activity of PPARG protein] inhibits the reaction [Lipopolysaccharides results in increased secretion of TNF protein]] (PMID 21153920)
- baicalin inhibits the reaction [Lipopolysaccharides results in increased expression of and results in increased phosphorylation of and results in decreased activity of PPARG protein] (PMID 24312512)
- bisphenol A diglycidyl ether inhibits the reaction [Curcumin inhibits the reaction [Lipopolysaccharides results in decreased activity of PPARG protein]] (PMID 29480285)
- Curcumin inhibits the reaction [Lipopolysaccharides results in decreased activity of PPARG protein] (PMID 29480285)
- [Ethanol co-treated with Lipopolysaccharides] results in decreased expression of PPARG mRNA (PMID 15318101)
- Lipopolysaccharides results in increased expression of and results in increased phosphorylation of and results in decreased activity of PPARG protein (PMID 24312512)
- Pioglitazone inhibits the reaction [[Ethanol co-treated with Lipopolysaccharides] results in decreased expression of PPARG mRNA] (PMID 15318101)
- [Troglitazone results in increased activity of PPARG protein] inhibits the reaction [Lipopolysaccharides results in increased expression of TNF mRNA] (PMID 21153920)
- [Troglitazone results in increased activity of PPARG protein] inhibits the reaction [Lipopolysaccharides results in increased secretion of TNF protein] (PMID 21153920)
- [Troglitazone results in increased activity of PPARG protein] which results in decreased susceptibility to Lipopolysaccharides (PMID 21153920)
- [Aminoimidazole Carboxamide analog co-treated with Lipopolysaccharides] results in increased expression of PPARGC1A protein (PMID 19853624)
- Aminoimidazole Carboxamide analog promotes the reaction [Lipopolysaccharides results in increased expression of PPARGC1A protein] (PMID 19853624)
- Curcumin inhibits the reaction [[Lipopolysaccharides co-treated with Tobacco Smoke Pollution] results in decreased expression of PPARGC1A mRNA] (PMID 28951138)
- Curcumin inhibits the reaction [[Lipopolysaccharides co-treated with Tobacco Smoke Pollution] results in decreased expression of PPARGC1A protein] (PMID 28951138)
- dorsomorphin inhibits the reaction [Aminoimidazole Carboxamide analog promotes the reaction [Lipopolysaccharides results in increased expression of PPARGC1A protein]] (PMID 19853624)
- [Lipopolysaccharides co-treated with Tobacco Smoke Pollution] results in decreased expression of PPARGC1A mRNA (PMID 28951138)
- [Lipopolysaccharides co-treated with Tobacco Smoke Pollution] results in decreased expression of PPARGC1A protein (PMID 28951138)
- Resveratrol inhibits the reaction [Lipopolysaccharides results in decreased expression of PPARGC1A protein] (PMID 22610192)
- Ranitidine promotes the reaction [Lipopolysaccharides results in increased expression of PPP1R15A mRNA] (PMID 16415329)
- Honghua extract, Carthamus tinctorius inhibits the reaction [Lipopolysaccharides results in increased expression of PPP3CA protein] (PMID 31714667)
- Ranitidine inhibits the reaction [Lipopolysaccharides results in increased expression of PREB mRNA] (PMID 16415329)
- cyclopamine inhibits the reaction [SHH protein inhibits the reaction [Lipopolysaccharides results in decreased expression of PTCH1 mRNA]] (PMID 21110116)
- SHH protein inhibits the reaction [Lipopolysaccharides results in decreased expression of PTCH1 mRNA] (PMID 21110116)
- SHH protein inhibits the reaction [Lipopolysaccharides results in decreased expression of PTCH1 protein] (PMID 21110116)
- ferulic acid inhibits the reaction [Lipopolysaccharides results in increased expression of PTEN protein] (PMID 35110471)
- PTEN protein inhibits the reaction [ferulic acid inhibits the reaction [Lipopolysaccharides results in increased expression of PTEN protein]] (PMID 35110471)
- Lipopolysaccharides promotes the reaction [butaprost results in increased activity of PTGER2 protein] (PMID 25715797)
- Resveratrol inhibits the reaction [Lipopolysaccharides results in increased expression of PTGES mRNA] (PMID 17927823)
- Resveratrol inhibits the reaction [Lipopolysaccharides results in increased expression of PTGES protein] (PMID 17927823)
- [Resveratrol results in decreased activity of PTGS1 protein] which results in decreased susceptibility to Lipopolysaccharides (PMID 11321505)
- 2,3-bis(4-hydroxyphenyl)-propionitrile inhibits the reaction [Lipopolysaccharides results in increased secretion of PTGS2 protein] (PMID 21127968)
- [2,4,5,2',4',5'-hexachlorobiphenyl co-treated with PCB 180] inhibits the reaction [Lipopolysaccharides results in increased expression of PTGS2 protein] (PMID 26141388)
- [2,4,5,2',5'-pentachlorobiphenyl co-treated with 2,4,5,2',4',5'-hexachlorobiphenyl co-treated with PCB 180] inhibits the reaction [Lipopolysaccharides results in increased expression of PTGS2 protein] (PMID 26141388)
- [2,4,5,2',5'-pentachlorobiphenyl co-treated with 2,4,5,2',4',5'-hexachlorobiphenyl] inhibits the reaction [Lipopolysaccharides results in increased expression of PTGS2 protein] (PMID 26141388)
- [2,4,5,2',5'-pentachlorobiphenyl co-treated with PCB 180] inhibits the reaction [Lipopolysaccharides results in increased expression of PTGS2 protein] (PMID 26141388)
- 4,4',4''-(4-propyl-((1)H)-pyrazole-1,3,5-triyl) tris-phenol inhibits the reaction [Lipopolysaccharides results in increased secretion of PTGS2 protein] (PMID 21127968)
- alfacalcidol inhibits the reaction [Lipopolysaccharides results in increased expression of PTGS2 mRNA] (PMID 20069278)
- alfacalcidol promotes the reaction [Polyphenols inhibits the reaction [Lipopolysaccharides results in increased expression of PTGS2 mRNA]] (PMID 20069278)
- alfacalcidol promotes the reaction [Tea inhibits the reaction [Lipopolysaccharides results in increased expression of PTGS2 mRNA]] (PMID 20069278)
- allyl alcohol promotes the reaction [Lipopolysaccharides results in increased expression of PTGS2 mRNA] (PMID 11446826)
- arsenic disulfide inhibits the reaction [Lipopolysaccharides results in increased expression of PTGS2 mRNA] (PMID 21438402)
- Ascorbic Acid inhibits the reaction [Lipopolysaccharides results in increased expression of PTGS2 protein] (PMID 17637181)
- cobaltiprotoporphyrin inhibits the reaction [Lipopolysaccharides results in increased expression of PTGS2 mRNA] (PMID 25343247)
- Curcumin inhibits the reaction [Lipopolysaccharides results in increased expression of PTGS2 mRNA] (PMID 18368483)
- Dexamethasone inhibits the reaction [Lipopolysaccharides results in increased expression of PTGS2 mRNA] (PMID 11004044)
- [Dimethyl Sulfoxide co-treated with Resveratrol] inhibits the reaction [Lipopolysaccharides results in increased expression of PTGS2 protein] (PMID 26497626)
- Dipyridamole inhibits the reaction [Lipopolysaccharides results in increased expression of PTGS2 protein] (PMID 20940016)
- Estradiol inhibits the reaction [Lipopolysaccharides results in increased secretion of PTGS2 protein] (PMID 21127968)
- ethyl 6-(N-(2-chloro-4-fluorophenyl)sulfamoyl)cyclohex-1-ene-1-carboxylate inhibits the reaction [Lipopolysaccharides results in increased expression of PTGS2 protein] (PMID 29775649)
- eugenosedin-A inhibits the reaction [Lipopolysaccharides results in increased expression of PTGS2 protein] (PMID 17637181)
- Glucosamine inhibits the reaction [Lipopolysaccharides results in increased expression of PTGS2 mRNA] (PMID 20737476)
- gossypin inhibits the reaction [Lipopolysaccharides results in increased expression of PTGS2 protein] (PMID 37148149)
- Heparin inhibits the reaction [[Lipopolysaccharides co-treated with Ranitidine] results in increased expression of PTGS2 mRNA] (PMID 16401727)
- Indomethacin promotes the reaction [Lipopolysaccharides results in increased expression of PTGS2 mRNA] (PMID 11321505)
- [Lipopolysaccharides co-treated with Ranitidine] results in increased expression of PTGS2 mRNA (PMID 16401727)
- [Lipopolysaccharides results in increased expression of PTGS2 protein] which results in increased chemical synthesis of Dinoprostone (PMID 17651055, 21893401)
- mangiferin inhibits the reaction [Lipopolysaccharides results in increased expression of PTGS2 protein] (PMID 18621015)
- MW167 inhibits the reaction [Lipopolysaccharides results in increased secretion of PTGS2 protein] (PMID 37671635)
- [N-(2-cyclohexyloxy-4-nitrophenyl)methanesulfonamide results in decreased activity of PTGS2 protein] promotes the reaction [Lipopolysaccharides results in increased expression of PTGS2 mRNA] (PMID 11321505, 11321505)
- [N-(2-cyclohexyloxy-4-nitrophenyl)methanesulfonamide results in decreased activity of PTGS2 protein] which results in decreased susceptibility to Lipopolysaccharides (PMID 11321505)
- nitroaspirin inhibits the reaction [Lipopolysaccharides results in increased expression of PTGS2 mRNA] (PMID 12473561)
- Organoselenium Compounds inhibits the reaction [Lipopolysaccharides results in increased expression of PTGS2 mRNA] (PMID 18538761)
- pimagedine inhibits the reaction [Lipopolysaccharides results in increased expression of PTGS2 protein] (PMID 17637181)
- Polyphenols inhibits the reaction [Lipopolysaccharides results in increased expression of PTGS2 mRNA] (PMID 20069278)
- Polyphenols promotes the reaction [alfacalcidol inhibits the reaction [Lipopolysaccharides results in increased expression of PTGS2 mRNA]] (PMID 20069278)
- Ranitidine promotes the reaction [Lipopolysaccharides results in increased expression of PTGS2 mRNA] (PMID 16415329)
- Resveratrol inhibits the reaction [Lipopolysaccharides results in increased expression of PTGS2 mRNA] (PMID 17651055)
